# ssc-miR-92b-3p

Organism: Sus scrofa
Source: miRTarBase
Content: experimentally tested microRNA to target interactions; genes are those of the organism named

Repressed targets with strong evidence (2):
- DKK3 (dickkopf WNT signaling pathway inhibitor 3): Luciferase reporter assay, Western blotting, qRT-PCR (site GGGUAGACGUGCAAUA); PMID 36284344
- TSC1 (TSC complex subunit 1): Luciferase reporter assay, Western blotting, qRT-PCR (site CUUGAACCUGUGCAAUA); PMID 36284344
